# FKRP
Organism: Homo sapiens
Identifier: Q9H9S5
Protein name: Ribitol 5-phosphate transferase FKRP

Regulation collected from pathway and interaction resources:
1. Binding partners, no direction known: FKRP [HINT, IntAct; PMID 31949166]

Intercellular roles and location: cell surface, ecm, extracellular, intracellular, plasma membrane, secreted, transmembrane